Organism: Vibrio parahaemolyticus serotype O3:K6 (strain RIMD 2210633)

Sub-pathway: phosphatidylethanolamine from CDP-diacylglycerol
Step 2 of 2: Phosphatidylserine decarboxylase proenzyme, gene psd (VP2825), UniProt Q87KZ9, EC 4.1.1.65
  a 1,2-diacyl-sn-glycero-3-phospho-L-serine + H(+) = a 1,2-diacyl-sn-glycero-3-phosphoethanolamine + CO2 [RHEA:20828]
  Cofactors: pyruvate
  Location: Cell membrane; Peripheral membrane protein
  Function: Catalyzes the formation of phosphatidylethanolamine (PtdEtn) from phosphatidylserine (PtdSer).
  Evidence for the pathway: by sequence model

Pathway: phosphatidylethanolamine biosynthesis (phospholipid metabolism) in Vibrio parahaemolyticus serotype O3:K6 (strain RIMD 2210633).
